Pathway: lipid IV(A) biosynthesis
Organism: Thermodesulfovibrio yellowstonii (strain ATCC 51303 / DSM 11347 / YP87)

Class: Glycolipid biosynthesis

Sub-pathway: lipid IV(A) from (3R)-3-hydroxytetradecanoyl-[acyl-carrier-protein] and UDP-N-acetyl-alpha-D-glucosamine
Step 1 of 6: Acyl-[acyl-carrier-protein]--UDP-N-acetylglucosamine O-acyltransferase, gene lpxA (THEYE_A0090), UniProt B5YHC0, EC 2.3.1.129
  a (3R)-hydroxyacyl-[ACP] + UDP-N-acetyl-alpha-D-glucosamine = a UDP-3-O-[(3R)-3-hydroxyacyl]-N-acetyl-alpha-D-glucosamine + holo-[ACP] [RHEA:67812]
  Location: Cytoplasm
  Function: Involved in the biosynthesis of lipid A, a phosphorylated glycolipid that anchors the lipopolysaccharide to the outer membrane of the cell.
  Evidence for the pathway: by sequence model
Step 2 of 6: UDP-3-O-acyl-N-acetylglucosamine deacetylase, gene lpxC (THEYE_A0930), UniProt B5YKK1, EC 3.5.1.108
  a UDP-3-O-[(3R)-3-hydroxyacyl]-N-acetyl-alpha-D-glucosamine + H2O = a UDP-3-O-[(3R)-3-hydroxyacyl]-alpha-D-glucosamine + acetate [RHEA:67816]
  Cofactors: Zn(2+)
  Function: Catalyzes the hydrolysis of UDP-3-O-myristoyl-N-acetylglucosamine to form UDP-3-O-myristoylglucosamine and acetate, the committed step in lipid A biosynthesis.
  Evidence for the pathway: by sequence model
